alpha-onocerin synthase
Rhea reaction RHEA:54668

Enzyme classification: EC 5.4.99.66, alpha-onocerin synthase
Equation: pre-alpha-onocerin = alpha-onocerin
Left side:
- pre-alpha-onocerin [(21S)-21,22-epoxypolypoda-8(26)-13,17-trien-3β-ol]: CHEBI:138305; formula C30H50O2, charge 0; SMILES C=C1CC[C@H]2C(C)(C)[C@@H](O)CC[C@]2(C)[C@H]1CC/C=C(\C)CC/C=C(\C)CC[C@@H]1OC1(C)C
Right side:
- alpha-onocerin [α-onocerin]: CHEBI:138303; formula C30H50O2, charge 0; SMILES C=C1CC[C@H]2C(C)(C)[C@@H](O)CC[C@]2(C)[C@H]1CC[C@H]1C(=C)CC[C@H]2C(C)(C)[C@@H](O)CC[C@]12C
Reaction SMILES (left to right): [H][C@@]12CCC(=C)[C@H](CC/C=C(\C)CC/C=C(\C)CC[C@@H]3OC3(C)C)[C@@]1(C)CC[C@H](O)C2(C)C>>[H][C@@]12CCC(=C)[C@H](CC[C@H]3C(=C)CC[C@@]4([H])C(C)(C)[C@@H](O)CC[C@]34C)[C@@]1(C)CC[C@H](O)C2(C)C
Status: approved, chemically balanced.
Cross-references: MetaCyc RXN-19014; KEGG R11868

Enzymes curated in Swiss-Prot (1 proteins, 1 organisms):
- Lycopodium clavatum (Stag's-horn clubmoss): LCD, Alpha-onocerin synthase LCD (A0A125SXN2; experimental; PMID:26663356)

Literature: PMID:26663356
